Regulator: FKBP4 (FKBP prolyl isomerase 4)
Species: Homo sapiens
Database: CollecTRI2
Regulator class: candidate transcription cofactor
Content: signed links from curated resources and from text mining of abstracts (ExTRI2); counts in brackets are statements of an increase or a decrease

Activated targets (14):
- RB1 (RB transcriptional corepressor 1): ExTRI2; PMID 33464989
- ESR1 (estrogen receptor 1): ExTRI2; PMID 35394865
- IGFBP1 (insulin like growth factor binding protein 1): ExTRI2; PMID 22279148
- DNAH8 (dynein axonemal heavy chain 8): ExTRI2; PMID 11812147
- PPARA (peroxisome proliferator activated receptor alpha): ExTRI2; PMID 12962497
- LGALS1 (galectin 1): ExTRI2 (2 up, 0 down); PMID 22416080
- IVNS1ABP (influenza virus NS1A binding protein): ExTRI2; PMID 30463973
- GSR (glutathione-disulfide reductase): ExTRI2 (2 up, 0 down); PMID 23686112
- AR (androgen receptor): ExTRI2 (11 up, 0 down); PMID 26207810, 22098992, 20605780, 17142810, 28252832, 17343741, 30483787, 21730179 and 1 more
- POMC (proopiomelanocortin): ExTRI2; PMID 34072036
- AKT1 (AKT serine/threonine kinase 1): ExTRI2 (2 up, 0 down); PMID 31660083, 35849266
- NR3C1 (nuclear receptor subfamily 3 group C member 1): ExTRI2 (6 up, 0 down); PMID 19073255, 22641006, 27177020, 19375531, 37945740, 20427484, 25505617, 15591061 and 1 more
- PRDX6 (peroxiredoxin 6): ExTRI2 (2 up, 0 down); PMID 20713718
- FKBP5 (FKBP prolyl isomerase 5): ExTRI2; PMID 17142810

Repressed targets (6):
- MAPT (microtubule associated protein tau): ExTRI2 (1 up, 4 down); PMID 21514887, 22233767, 33459145, 26903089, 20133804, 24899909, 24899907
- TDO2 (tryptophan 2,3-dioxygenase): ExTRI2 (0 up, 2 down); PMID 25132599
- IRF4 (interferon regulatory factor 4): ExTRI2; PMID 10714679
- TRPV5 (transient receptor potential cation channel subfamily V member 5): ExTRI2 (0 up, 5 down); PMID 16352746
- NFE2L2 (NFE2 like bZIP transcription factor 2): ExTRI2; PMID 35087512
- SPI1 (Spi-1 proto-oncogene): ExTRI2; PMID 10714679

Targets with no sign in the literature, given a positive sign by the database's default rules (8):
- AHR (aryl hydrocarbon receptor): ExTRI2; PMID 11005382
- HSP90AA1 (heat shock protein 90 alpha family class A member 1): ExTRI2; PMID 8621687, 11812147
- PGR (progesterone receptor): ExTRI2; PMID 33464989, 20713718
- PHYH (phytanoyl-CoA 2-hydroxylase): ExTRI2; PMID 10051602
- RMDN3 (regulator of microtubule dynamics 3): ExTRI2; PMID 21514887
- S100A6 (S100 calcium binding protein A6): ExTRI2; PMID 33464989, 16873445
- TRPC1 (transient receptor potential cation channel subfamily C member 1): ExTRI2; PMID 19945390
- VCP (valosin containing protein): ExTRI2; PMID 15883021
